Data on one enzyme class from the literature (BRENDA) (part 5 of 5)
Reaction: maltose = alpha,alpha-trehalose

Cloning:
- construction of fusion genes from beta-amylase gene of Clostridium thermofluorogenes and trehalose synthase and overexpression in Escherichia coli; Thermus thermophilus [Wang 2007a]
- expressed in Escherichia coli; Mycolicibacterium smegmatis, Mycobacterium tuberculosis [Pan 2008]
- expressed in Escherichia coli BL21(DE3) cells; Paenarthrobacter aurescens, Thermus thermophilus, Enterobacter hormaechei [Xiuli 2009, Kim 2010a, Yue 2009]
- expressed in Escherichia coli BL21(DE3)pLysS cells; Actinoplanes sp. [Lee 2008]
- expressed in Escherichia coli MC1061 cells; Corynebacterium glutamicum [Kim 2010b]
- expressed in Escherichia coli Rosetta gami (DE3) cells; Meiothermus ruber [Zhu 2010]
- expressed in Escherichia coli Rosetta-gami B cells; Picrophilus torridus [Wu 2011]
- expression in Escherichia coli; Thermus caldophilus, Picrophilus torridus, Deinococcus radiodurans, Thermus thermophilus, Deinococcus geothermalis, Thermobaculum terrenum [Cho 2006, Chen 2006, Wang 2007b, Filipkowksi 2012, Ren 2019]
- expression in Escherichia coli BL21 (DE) Acidiplasma sp. MBA-1 [Al Faik 2019]
- gene PTO0069, functional recombinant expression of the gene, fused to the YlPir1 anchor gene, in Yarrowia lipolytica strain CLIB724, the enzyme is displayed on the cell surface; Picrophilus torridus [Li 2016]
- gene treS, DNA and amino acid sequence determination and analysis, sequence comparisons, and phylogenetic tree, recombinant overexression in Escherichia coli strain BL21(DE3), cloning in Escherichia coli strain D5alpha; uncultured bacterium [Jiang 2013]
- gene treS, overexpression of His-tagged wild-type and mutant enzymes in Escherichia coli strain BL21(DE3); Pseudomonas putida [Su 2014]
- gene treS, recombinant expression of His-tagged enzyme fusion mutant linked to the domain C from the enzyme of Thermus thermophilus in Escherichia coli strain Rosetta (DE3); Streptomyces coelicolor, Thermotoga maritima, Corynebacterium glutamicum, Pseudomonas putida [Li 2017a]
- gene treS, recombinant expression of His-tagged enzyme in Escherichia coli; Meiothermus ruber [Zheng 2014]
- gene treS, recombinant expression of His-tagged enzyme in Escherichia coli strain BL21(DE3); Pseudomonas putida [Liu 2018]
- gene treS, recombinant overexpression of His6-tagged wild-type and mutant enzymes in Escherichia coli strain BL21(DE3); Thermobaculum terrenum [Wang 2017]
- gene treS, sequence comparison, expression of His6-tagged wild-type enzyme and chimeric mutant in Escherichia coli strain Rosetta-gami (DE3), subcloning in Escherichia coli strain DH5alpha; Thermus thermophilus [Wang 2012]
- gene treS, sequence comparison, expression of His6-tagged wild-type enzyme and the chimeric mutant in Escherichia coli strain Rosetta-gami (DE3), subcloning in Escherichia coli strain DH5alpha; Meiothermus ruber [Wang 2012]
- gene treS, sequence comparisons, recombinant expression of His-tagged wild-type enzyme and mutant enzymes from other species that are fused to the domain C from the Thermus thermophilus enzyme, in Escherichia coli strain Rosetta (DE3); Thermus thermophilus [Li 2017a]
- gene treSB, DNA and amino acid sequence determination and analysis, recombinant expression in Bacillus subtilis strain W800N, recombinant expression of His6-tagged enzyme in Escherichia coli strain DH5alpha; Pseudomonas putida [Wang 2014c]
- locus DR-2036, DNA and amino acid sequence determination and analysis, sequence comparisons, expression of C-terminally His6-tagged enzyme in Escherichia coli strain (DE3) Rosetta pLysS from pET30Ek/LIC vector; Deinococcus radiodurans [Filipkowski 2012]
- plasmid-based inducible expression systems are constructed to produce the Thermomonospora curvata enzyme in Bacillus licheniformis. Xylose operons rom Bacillus subtilis, Bacillus licheniformis and Bacillus megaterium are introduced to regulate the expression of the gene encoding TreS. It is functionally expressed, and the construct yields enzyme activity of 12.1 U/mL; Thermomonospora curvata [Li 2017c]
- recombinant enzyme expression in Escherichia coli strain BL21(DE3); Thermus thermophilus [Sun 2018]
- recombinant expression in Escherichia coli; Meiothermus ruber [Chen 2014]
- recombinant expression in Escherichia coli strain BL21(DE3); Pseudomonas putida [Wang 2014b]
- recombinant expression in two plasmid-bearing Escherichia coli strains BL21(DE3)/pET23a(+)-PTTS and Rosetta(DE3)/pET23a(+)-PTTS, optimized expression in Escherichia coli strains BT04-BT06 with deleted genes treA or treF or both, which encode for trehalases, overview; Picrophilus torridus [Chen 2012]
- recombinant expression of C-terminally His6-tagged enzyme in Escherichia coli strain BL21(DE3); Thermomonospora curvata [Xu 2018]
- recombinant expression of His-tagged enzyme in Escherichia coli strain BL21(DE3); Deinococcus radiodurans [Chow 2017]
- recombinant expression of His-tagged enzyme in Escherichia coli strain Rosetta (DE3). Plasmids with different promoters and copy numbers are important for the expression of trehalose synthase genes in Escherichia coli. The trehalose synthase from Thermus thermophilus is best expressed from plasmid pET-22b showing high activity in trehalose production with 1.996 U/mg protein, co-expression of molecular chaperones sigma32, GroEL, GroES, DnaK and DnaJ greatly increasing the solubility of the trehalose synthase protein; Thermus thermophilus [Li 2017b]
- recombinant expression of His-tagged wild-type and mutant enzymes in Escherichia coli strain BL21(DE3) from the pET-23a(+) vector; Deinococcus radiodurans [Wang 2014a]
- recombinant expression of His6-tagged wild-type and mutant enzymes in Escherichia coli strain BL21(DE3); Thermus thermophilus [Cho 2017]
- recombinantly expressed in Escherichia coli BL21(DE3); Thermus antranikianii [Lin 2020]
- strategy for stable and high-level expression of recombinant trehalose synthase in Escherichia coli; Picrophilus torridus [Chen 2012]

Purification:
- Acidiplasma sp. MBA-1 [Al Faik 2019]
- HiTrap Chelating HP column chromatography; Picrophilus torridus [Chou 2010]
- native enzyme by ammonium sulfate fractionation, dialysis, and two steps of gel filtration, followed by ultrafiltration; Thermus aquaticus [Dong 2016]
- Ni column chromatography; Mycobacterium tuberculosis [Pan 2008]
- Ni column chromatography, DEAE-cellulose column chromatography, hydroxyapatite column chromatography, aminohexylagarose column chromatography, phenyl-Sepharose column chromatography, and Sephacryl S-200 gel filtration; Mycolicibacterium smegmatis [Pan 2008]
- Ni-NTA column chromatography; Actinoplanes sp., Paenarthrobacter aurescens, Meiothermus ruber, Corynebacterium glutamicum [Lee 2008, Xiuli 2009, Zhu 2010, Kim 2010b]
- Ni-NTAcolumn chromatography; Enterobacter hormaechei [Yue 2009]
- recombinant C-terminally His6-tagged enzyme from Escherichia coli strain (DE3) Rosetta pLysS by cobalt affinity chromatography and ultrafiltration; Deinococcus radiodurans [Filipkowski 2012]
- recombinant enzyme; Thermus caldophilus, Picrophilus torridus [Cho 2006, Chen 2006]
- recombinant enzyme from Echerichia coli strain BL21(DE3) to 98% purity; Pseudomonas putida [Wang 2014b]
- recombinant enzyme from Escherichia coli strain BL21(DE3); uncultured bacterium [Jiang 2013]
- recombinant fusion protein with N-terminal beta-amylase of Clostridium thermofluorogenes and C-terminal trehalose synthase and vice versa having both activities; Thermus thermophilus [Wang 2007a]
- recombinant His-tagged domainC-fusion mutant enzyme CgTreS-TtTreS-C from Escherichia coli strain Rosetta (DE3) by nickel affinity chromatography and gel filtration; Corynebacterium glutamicum [Li 2017a]
- recombinant His-tagged domainC-fusion mutant enzyme PpTreS-TtTreS-C from Escherichia coli strain Rosetta (DE3) by nickel affinity chromatography and gel filtration; Pseudomonas putida [Li 2017a]
- recombinant His-tagged domainC-fusion mutant enzyme ScTreS-TtTreS-C from Escherichia coli strain Rosetta (DE3) by nickel affinity chromatography and gel filtration; Streptomyces coelicolor [Li 2017a]
- recombinant His-tagged domainC-fusion mutant enzyme TmTreS-TtTreS-C from Escherichia coli strain Rosetta (DE3) by nickel affinity chromatography and gel filtration; Thermotoga maritima [Li 2017a]
- recombinant His-tagged enzyme from Escherichia coli by nickel affinity chromatography; Meiothermus ruber [Zheng 2014]
- recombinant His-tagged enzyme from Escherichia coli strain BL21(DE3) by nickel affinity chromatography and gel filtration; Deinococcus radiodurans, Thermomonospora curvata [Chow 2017, Xu 2018]
- recombinant His-tagged wild-type and mutant enzymes from Escherichia coli strain BL21(DE3) by nickel affinity chromatography; Pseudomonas putida, Deinococcus radiodurans [Su 2014, Wang 2014a]
- recombinant His-tagged wild-type enzyme and domainC-fusion mutant enzymes from Escherichia coli strain Rosetta (DE3) by nickel affinity chromatography and gel filtration; Thermus thermophilus [Li 2017a]
- recombinant His6-tagged enzyme by nickel affinity chromatography; Pseudomonas putida [Wang 2014c]
- recombinant His6-tagged wild-type and chimeric mutant enzymes from Escherichia coli strain Rosetta-gami (DE3) by nickel affinity chromatography; Meiothermus ruber, Thermus thermophilus [Wang 2012]
- recombinant His6-tagged wild-type and mutant enzymes from Escherichia coli strain BL21(DE3) by nickel affinity and anion exchange chromatography, and gel filtration; Thermobaculum terrenum [Wang 2017]
- recombinant His6-tagged wild-type and mutant enzymes from Escherichia coli strain BL21(DE3) by nickel affinity chromatography and ultrafiltration; Thermus thermophilus [Cho 2017]

Application:
- physicochemical properties and industrial applications of trehalose, overview. The low energy (<1 kcal/mol) of the alpha,alpha-1,1-glycosidic bond enables trehalose to be the most stable sugar in solutions. In cosmetics, trehalose is in creams and lotions as moisture-retaining agent and storage stability enhancer and suppressor of the odor from active ingredients. In pharmaceuticals, trehalose has had roles in the preservation of tissues and organs for transplantation and cryopreservation of blood stem cells and sperm, with increased cell viability. Trehalose is also reported to have a suppression effect on bone loss. In vivo studies showed trehalose is found to be effective in reducing peptide aggregation and increasing autophagy in animal models of neurodegenerative disorders including Alzheimer's disease, Parkinson's disease, and Huntington's disease; Thermus thermophilus, Paenarthrobacter aurescens, Meiothermus ruber, Deinococcus geothermalis, Deinococcus radiodurans, Corynebacterium glutamicum, Picrophilus torridus, Thermobaculum terrenum, Thermobifida fusca, Thermomonospora curvata, Enterobacter hormaechei, Pseudomonas sp. P8005, Pseudomonas stutzeri, Rhodococcus opacus, Mycobacterium tuberculosis [Cai 2018a]
- physicochemical properties and industrial applications of trehalose, overview. The low energy (<1 kcal/mol) of the alpha,alpha-1,1-glycosidic bond enables trehalose to be the most stable sugar in solutions. In cosmetics, trehalose is in creams and lotions as moisture-retaining agent and storage stability enhancer and suppressor of the odor from active ingredients. In pharmaceuticals, trehalose has had roles in the preservation of tissues and organs for transplantation and cryopreservation of blood stem cells and sperm, with increased cell viability. Trehalose is also reported to have a suppression effect on bone loss. In vivo studies showed trehalose was found to be effective in reducing peptide aggregation and increasing autophagy in animal models of neurodegenerative disorders including Alzheimer's disease, Parkinson's disease, and Huntington's disease; Mycolicibacterium smegmatis [Cai 2018a]
- medicine (trehalose synthase from Pyrococcus horikoshii can be applied to the sugar nucleotide cycling process for the synthesis of functional alpha-galactosyl oligosaccharides, alpha-galactose epitopes and globotriose, using the effective regeneration of UDP-Gal. The alpha-Gal epitope III with galactulose acceptor shows the most inhibitory activity of anti-adhesion of Escherichia coli cells to human Caco-2 cells. The alpha-galactosyl oligosaccharides may be alternative anti-adhesion molecules that overcome antibiotic resistance); Pyrococcus horikoshii [Ryu 2013]
- synthesis (good application potential of the recombinant enzyme in the efficient conversion of trehalose from maltose); Thermus antranikianii [Lin 2020]
- synthesis (the enzyme is a good candidate in the large-scale production of trehalose from maltose); uncultured bacterium [Jiang 2013]
- synthesis (the enzyme is useful in the biotransformation process for inexpensive production of trehalose from maltose); Picrophilus torridus [Chen 2012]
- synthesis (trehalose synthase from Pyrococcus horikoshii can be applied to the sugar nucleotide cycling process for the synthesis of functional alpha-galactosyl oligosaccharides, alpha-galactose epitopes and globotriose, using the effective regeneration of UDP-Gal, method development and evaluation, overview); Pyrococcus horikoshii [Ryu 2013]
- synthesis immobilization of recombinant enzyme on Eupergit C250L for the production of trehalose. Immobilization does not affect optimum pH value, optimum temperature is shifted from 45°C to 65°C. Immobilized enzyme is stable at 70°C for 16 days and can be used more than 10times in batch reaction. A maximum yield of 42% trehalose can be reached from 50 g/l maltose; Thermus caldophilus [Cho 2006]
- synthesis the enzyme (TreS) produced from Acidiplasma spMBA-1 can catalyze a considerable amount of maltose into trehalose in a single step reaction. Maltose is a relatively cheap substrate. Hence, TreS can be used as an alternative commercial enzyme to produce trehalose commercially. A significant amount of glucose is being produced as a byproduct which hinders the production of commercial trehalose. If it is possible to suppress glucose production by genetic modifications, it could enhance trehalose production Acidiplasma sp. MBA-1 [Al Faik 2019]

Organism:
- Acidiplasma sp. MBA-1 A0A0D8DNG2 [Al Faik 2019]
- no activity in Thermoproteus tenax strain Kra1 [Kouril 2008]

Specific activity (µmol/min/mg):
- 3.57 pH and temperature not specified in the publication Acidiplasma sp. MBA-1 [Al Faik 2019]

Temperature Range [°C]:
- 25 55 25°C: about 40% of maximal activity, 55°C: about 60% of maximal activity, recombinant enzyme Acidiplasma sp. MBA-1 [Al Faik 2019]

Temperature Stability [°C]:
- 40 1 h, stable Acidiplasma sp. MBA-1 45 1 h, about 10% loss of activity Acidiplasma sp. MBA-1 50 1 h, about 30% loss of activity Acidiplasma sp. MBA-1 [Al Faik 2019]

pH Optimum:
- 6.5 recombinant enzyme Acidiplasma sp. MBA-1 [Al Faik 2019]

pH Range:
- 5 7.5 pH 5.0: about 80% of maximal activity, pH 7.5: about 50% of maximal activity Acidiplasma sp. MBA-1 [Al Faik 2019]

Enzyme: EC 5.4.99.16: maltose alpha-D-glucosyltransferase.
Names used:
- Dgeo_0537; Deinococcus geothermalis [Cai 2018a]
- DKY63_02445; Pseudomonas putida [Li 2017a]
- DOT40_01605 (locus name); Pseudomonas stutzeri [Cai 2018a]
- DR_2036; Deinococcus radiodurans [Cai 2018a]
- DrTreS; Streptomyces coelicolor, Thermotoga maritima, Corynebacterium glutamicum, Deinococcus radiodurans, Pseudomonas putida [Li 2017a]
- DrTS; Deinococcus radiodurans [Wang 2014a, Chow 2017]
- FM102_08285; Corynebacterium glutamicum [Cai 2018a]
- HMPREF9086_3732 (locus name); Enterobacter hormaechei [Cai 2018a]
- MTase; Mycolicibacterium smegmatis, Mycobacterium tuberculosis [Pan 2008]
- MtTS; Micrococcus terreus [Cai 2018b]
- PTO0069; Picrophilus torridus [Cai 2018a]
- PTTS; Picrophilus torridus [Chou 2010, Wu 2011, Chen 2012]
- TaTS; Thermus antranikianii [Lin 2020]
- Tfu_0584; Thermobifida fusca [Cai 2018a]
- Trehalose synthase; Actinoplanes sp., Mycolicibacterium smegmatis, Mycobacterium tuberculosis, Paenarthrobacter aurescens, Meiothermus ruber, Picrophilus torridus, Thermus thermophilus, Enterobacter hormaechei, Corynebacterium glutamicum, Pyrococcus horikoshii, Deinococcus radiodurans, Pseudomonas putida, uncultured bacterium, Deinococcus geothermalis, Thermobaculum terrenum, Thermobifida fusca, Thermomonospora curvata, Pseudomonas sp. P8005, Pseudomonas stutzeri, Rhodococcus opacus, Streptomyces coelicolor, Thermotoga maritima, Thermus aquaticus [Lee 2008, Pan 2008, Xiuli 2009, Zhu 2010, Chang 2010, Kim 2010a, Yue 2009, Chou 2010, Kim 2010b, Wu 2011, Ryu 2013, Filipkowski 2012, Su 2014, Wang 2012, Caner 2013, Chen 2012, Zhang 2011, Chen 2014, Jiang 2013, Wang 2014a, Chow 2017, Zheng 2014, Cai 2018a, Li 2017a, Xu 2018]
- Trehalose synthase; further papers [Wang 2014b, Li 2017b, Liu 2018, Cho 2017, Li 2016, Wang 2017, Wang 2014c, Sun 2018, Dong 2016, Li 2017c]
- TreS; Actinoplanes sp., Mycolicibacterium smegmatis, Mycobacterium tuberculosis, Paenarthrobacter aurescens, Meiothermus ruber, Enterobacter hormaechei, Corynebacterium glutamicum, Deinococcus radiodurans, Pseudomonas putida, Thermus thermophilus, uncultured bacterium, Pseudomonas sp. P8005, Pseudomonas stutzeri, Rhodococcus opacus, Streptomyces coelicolor, Thermotoga maritima, Thermomonospora curvata, Picrophilus torridus, Thermobaculum terrenum [Lee 2008, Pan 2008, Xiuli 2009, Zhu 2010, Yue 2009, Kim 2010b, Filipkowski 2012, Su 2014, Wang 2012, Caner 2013, Zhang 2011, Chen 2014, Jiang 2013, Zheng 2014, Cai 2018a, Li 2017a, Xu 2018, Wang 2014b, Liu 2018, Li 2016, Wang 2017, Wang 2014c, Ren 2019, Kermani 2019, Li 2017c]
- TreS Acidiplasma sp. MBA-1 [Al Faik 2019]
- treSB; Pseudomonas putida [Wang 2014b, Wang 2014c]
- TSase; Picrophilus torridus, Thermus thermophilus, Thermus aquaticus [Chang 2010, Kim 2010a, Chou 2010, Chen 2012, Dong 2016]
- Tter_0330; Thermobaculum terrenum [Cai 2018a]
- TtTreS; Thermus thermophilus [Li 2017a, Sun 2018]
- TtTS; Thermus thermophilus, Thermobaculum terrenum [Cho 2017, Wang 2017]

References:
[Cho 2006] Cho, Y.; Park, O.; Shin, H. Immobilization of thermostable trehalose synthase for the production of trehalose (2006), Enzyme Microb. Technol., 39, 108-113.
[Chen 2006] Chen, Y.S.; Lee, G.C.; Shaw, J.F. Gene cloning, expression, and biochemical characterization of a recombinant trehalose synthase from Picrophilus torridus in Escherichia coli (2006), J. Agric. Food Chem., 54, 7098-7104.
[Wang 2007a] Wang, J.H.; Tsai, M.Y.; Lee, G.C.; Shaw, J.F. Construction of a recombinant thermostable beta-amylase-trehalose synthase bifunctional enzyme for facilitating the conversion of starch to trehalose (2007), J. Agric. Food Chem., 55, 1256-1263.
[Wang 2007b] Wang, J.H.; Tsai, M.Y.; Chen, J.J.; Lee, G.C.; Shaw, J.F. Role of the C-terminal domain of Thermus thermophilus trehalose synthase in the thermophilicity, thermostability, and efficient production of trehalose (2007), J. Agric. Food Chem., 55, 3435-3443.
[Kouril 2008] Kouril, T.; Zaparty, M.; Marrero, J.; Brinkmann, H.; Siebers, B. A novel trehalose synthesizing pathway in the hyperthermophilic crenarchaeon Thermoproteus tenax: the unidirectional TreT pathway (2008), Arch. Microbiol., 190, 355-369.
[Lee 2008] Lee, J.S.; Hai, T.; Pape, H.; Kim, T.J.; Suh, J.W. Three trehalose synthetic pathways in the acarbose-producing Actinoplanes sp. SN223/29 and evidence for the TreY role in biosynthesis of component C (2008), Appl. Microbiol. Biotechnol., 80, 767-778.
[Pan 2008] Pan, Y.T.; Carroll, J.D.; Asano, N.; Pastuszak, I.; Edavana, V.K.; Elbein, A.D. Trehalose synthase converts glycogen to trehalose (2008), FEBS J., 275, 3408-3420.
[Xiuli 2009] Xiuli, W.; Hongbiao, D.; Ming, Y.; Yu, Q. Gene cloning, expression, and characterization of a novel trehalose synthase from Arthrobacter aurescens (2009), Appl. Microbiol. Biotechnol., 83, 477-482.
[Zhu 2010] Zhu, Y.; Wei, D.; Zhang, J.; Wang, Y.; Xu, H.; Xing, L.; Li, M. Overexpression and characterization of a thermostable trehalose synthase from Meiothermus ruber (2010), Extremophiles, 14, 1-8.
[Chang 2010] Chang, S.W.; Chang, W.H.; Lee, M.R.; Yang, T.J.; Yu, N.Y.; Chen, C.S.; Shaw, J.F. Simultaneous production of trehalose, bioethanol, and high-protein product from rice by an enzymatic process (2010), J. Agric. Food Chem., 58, 2908-2914.
[Kim 2010a] Kim, H.J.; Kim, A.R.; Jeon, S.J. Immobilization on chitosan of a thermophilic trehalose synthase from Thermus thermophilus HJ6 (2010), J. Microbiol. Biotechnol., 20, 513-517.
[Yue 2009] Yue, M.; Wu, X.L.; Gong, W.N.; Ding, H.B. Molecular cloning and expression of a novel trehalose synthase gene from Enterobacter hormaechei (2009), Microb. Cell Fact., 8, 34.
[Chou 2010] Chou, H.; Chang, S.; Lee, G.; Chen, Y.; Yeh, T.; Akoh, C.; Shaw, J. Site-directed mutagenesis improves the thermostability of a recombinant Picrophilus torridus trehalose synthase and efficiency for the production of trehalose from sweet potato starch (2010), Food Chem., 119, 1017-1022.
[Kim 2010b] Kim, T.; Jang, J.; Cho, H.; Lee, H.; Kim, Y. Gene cloning and characterization of a trehalose synthase from Corynebacterium glutamicum ATCC13032 (2010), Food Sci. Biotechnol., 19, 565-569.
[Wu 2011] Wu, T.; Lin, S.; Shaw, J. Integrated process for the purification and immobilization of recombinant trehalose synthase for trehalose production (2011), Process Biochem., 46, 1481-1485.
[Filipkowksi 2012] Filipkowksi, P.; Panek, A.; Felcykowska, A.; Pieorow, O.; Synowiecki, J. Expression of Deinococcus geothermalis trehalose synthase gene in Escherichia coli and its einzymatic properties (2012), Afr. J. Biotechnol., 11, 13131-13139.
[Ryu 2013] Ryu, S.I.; Woo, J.B.; Lee, S.B. Coupling reactions of trehalose synthase from Pyrococcus horikoshii: Cost-effective synthesis and anti-adhesive activity of beta-galactosyl oligosaccharides using a one-pot three-enzyme system with trehalose (2013), Biores. Technol., 136, 743-746.
[Filipkowski 2012] Filipkowski, P.; Pietrow, O.; Panek, A.; Synowiecki, J. Properties of recombinant trehalose synthase from Deinococcus radiodurans expressed in Escherichia coli (2012), Acta Biochim. Pol., 59, 425-431.
[Su 2014] Su, J.; Wang, T.; Ma, C.; Li, Z.; Li, Z.; Wang, R. Homology modeling and function of trehalose synthase from Pseudomonas putida P06 (2014), Biotechnol. Lett., 36, 1009-1013.
[Wang 2012] Wang, Y.; Zhang, J.; Wang, W.; Liu, Y.; Xing, L.; Li, M. Effects of the N-terminal and C-terminal domains of Meiothermus ruber CBS-01 trehalose synthase on thermostability and activity (2012), Extremophiles, 16, 377-385.
[Caner 2013] Caner, S.; Nguyen, N.; Aguda, A.; Zhang, R.; Pan, Y.T.; Withers, S.G.; Brayer, G.D. The structure of the Mycobacterium smegmatis trehalose synthase reveals an unusual active site configuration and acarbose-binding mode (2013), Glycobiology, 23, 1075-1083.
[Chen 2012] Chen, P.T.; Chiang, C.J.; Chen, Y.T.; Lin, H.C.; Liu, C.H.; Chao, Y.P.; Shaw, J.F. Strategy for stable and high-level expression of recombinant trehalose synthase in Escherichia coli (2012), J. Agric. Food Chem., 60, 6063-6068.
[Zhang 2011] Zhang, R.; Pan, Y.T.; He, S.; Lam, M.; Brayer, G.D.; Elbein, A.D.; Withers, S.G. Mechanistic analysis of trehalose synthase from Mycobacterium smegmatis (2011), J. Biol. Chem., 286, 35601-35609.
[Chen 2014] Chen, Y.; Xiao, C.; Chen, X.; Yang, L.; Qi, X.; Zheng, J.; Li, M.; Zhang, J. Preparation of cross-linked enzyme aggregates in water-in-oil emulsion: application to trehalose synthase (2014), J. Mol. Catal. B, 100, 84-90.
[Jiang 2013] Jiang, L.; Lin, M.; Zhang, Y.; Li, Y.; Xu, X.; Li, S.; He Huang, S. Identification and characterization of a novel trehalose synthase gene derived from saline-alkali soil metagenomes (2013), PLoS ONE, 8, e77437.
[Wang 2014a] Wang, Y.L.; Chow, S.Y.; Lin, Y.T.; Hsieh, Y.C.; Lee, G.C.; Liaw, S.H. Structures of trehalose synthase from Deinococcus radiodurans reveal that a closed conformation is involved in catalysis of the intramolecular isomerization (2014), Acta Crystallogr. Sect. D, 70, 3144-3154 .
[Chow 2017] Chow, S.Y.; Wang, Y.L.; Hsieh, Y.C.; Lee, G.C.; Liaw, S.H. The N253F mutant structure of trehalose synthase from Deinococcus radiodurans reveals an open active-site topology (2017), Acta Crystallogr. Sect. F, 73, 588-594 .
[Zheng 2014] Zheng, J.; Chen, Y.; Yang, L.; Li, M.; Zhang, J. Preparation of cross-linked enzyme aggregates of trehalose synthase via co-aggregation with polyethyleneimine (2014), Appl. Biochem. Biotechnol., 174, 2067-2078 .
[Cai 2018a] Cai, X.; Seitl, I.; Mu, W.; Zhang, T.; Stressler, T.; Fischer, L.; Jiang, B. Biotechnical production of trehalose through the trehalose synthase pathway current status and future prospects (2018), Appl. Microbiol. Biotechnol., 102, 2965-2976 .
[Li 2017a] Li, Y.; Wang, Z.; Feng, Y.; Yuan, Q. Improving trehalose synthase activity by adding the C-terminal domain of trehalose synthase from Thermus thermophilus (2017), Biores. Technol., 245, 1749-1756 .
[Xu 2018] Xu, C.; Xu, Q.; Huang, H.; Jiang, L. Enhancing the stability of trehalose synthase via SpyTag/SpyCatcher cyclization to improve its performance in industrial biocatalysts (2018), Biosci. Biotechnol. Biochem., 82, 1473-1479 .
[Wang 2014b] Wang, T.; Jia, S.; Dai, K.; Liu, H.; Wang, R. Cloning and expression of a trehalose synthase from Pseudomonas putida KT2440 for the scale-up production of trehalose from maltose (2014), Can. J. Microbiol., 60, 599-604 .
[Li 2017b] Li, Y.; Sun, X.; Feng, Y.; Yuan, Q. Cloning, expression and activity optimization of trehalose synthase from Thermus thermophilus HB27 (2017), Chem. Eng. Sci., 135, 323-329 .
[Liu 2018] Liu, H.; Yang, S.; Liu, Q.; Wang, R.; Wang, T. A process for production of trehalose by recombinant trehalose synthase and its purification (2018), Enzyme Microb. Technol., 113, 83-90 .
[Cho 2017] Cho, C.B.; Park, D.Y.; Lee, S.B. Effect of C-terminal domain truncation of Thermus thermophilus trehalose synthase on its substrate specificity (2017), Enzyme Microb. Technol., 96, 121-126 .
[Li 2016] Li, N.; Wang, H.; Li, L.; Cheng, H.; Liu, D.; Cheng, H.; Deng, Z. Integrated approach to producing high-purity trehalose from maltose by the yeast Yarrowia lipolytica displaying trehalose synthase (TreS) on the cell surface (2016), J. Agric. Food Chem., 64, 6179-6187 .
[Wang 2017] Wang, J.; Ren, X.; Wang, R.; Su, J.; Wang, F. Structural characteristics and function of a new kind of thermostable trehalose synthase from Thermobaculum terrenum (2017), J. Agric. Food Chem., 65, 7726-7735 .
[Wang 2014c] Wang, T.; Dai, K.; Liu, H.; Jia, S.; Wang, R. Cloning and expression of a trehalose synthase from Pseudomonas putida KT2440 in Bacillus subtilis W800N for the production of trehalose (2014), J. Pure Appl. Microbiol., 8, 1687-1692 .
[Sun 2018] Sun, J.; Wang, S.; Li, W.; Li, R.; Chen, S.; Ri, H.; Kim, T.; Kang, M.; Sun, L.; Sun, X.; Yuan, Q. Improvement of trehalose production by immobilized trehalose synthase from Thermus thermophilus HB27 (2018), Molecules, 23, pii: E1087 .
[Dong 2016] Dong, Y.; Ma, L.; Duan, Y. The effect of high pressure on the intracellular trehalose synthase activity of Thermus aquaticus (2016), World J. Microbiol. Biotechnol., 32, 11 .
[Cai 2018b] Cai, X.; Seitl, I.; Mu, W.; Zhang, T.; Stressler, T.; Fischer, L.; Jiang, B. Combination of sequence-based and in silico screening to identify novel trehalose synthases (2018), Enzyme Microb. Technol., 115, 62-72 .
[Ren 2019] Ren, X.; Wang, J.; Li, Y.; Wang, F.; Wang, R.; Li, P.; Ma, C.; Su, J. Computational and enzymatic analyses unveil the catalytic mechanism of thermostable trehalose synthase and suggest strategies for improved bioconversion (2019), J. Agric. Food Chem., 67, 8177-8185 .
[Kermani 2019] Kermani, A.; Roy, R.; Gopalasingam, C.; Kocurek, K.; Patel, T.; Alderwick, L.; Besra, G.; Fütterer, K. Crystal structure of the TreS Pep2 complex, initiating a-glucan synthesis in the GlgE pathway of mycobacteria (2019), J. Biol. Chem., 294, 7348-7359 .
[Lin 2020] Lin, Y.F.; Su, P.C.; Chen, P.T. Production and characterization of a recombinant thermophilic trehalose synthase from Thermus antranikianii (2020), J. Biosci. Bioeng., 129, 418-422 .
[Al Faik 2019] Al Faik, M.; Das, R.; Bo, J.; Mu, W.; Hassanin, H. Cloning, purification and characterization of a novel recombinant trehalose synthase (TreS) from Acidiplasma sp. MBA-1 (2019), J. Microbiol. Biotechnol. Food Sci., 8, 1298-1302 .
[Li 2017c] Li, Y.; Gu, Z.; Zhang, L.; Ding, Z.; Shi, G. Inducible expression of trehalose synthase in Bacillus licheniformis (2017), Protein Expr. Purif., 130, 115-122 .